Glycolate biosynthesis in Mannheimia succiniciproducens (strain KCTC 0769BP / MBEL55E)

Class: Organic acid metabolism

Sub-pathway: glycolate from 2-phosphoglycolate
Step 1 of 1: Phosphoglycolate phosphatase, gene MS2331, UniProt Q65Q22, EC 3.1.3.18
  2-phosphoglycolate + H2O = glycolate + phosphate [RHEA:14369]
  Cofactors: Mg(2+)
  Evidence for the pathway: by sequence model
